Reaction: H2O + Nalpha-Acetyl-L-Lys-D-Ala-D-Ala <-> D-Alanine + Nalpha-Acetyl-L-Lys-D-Ala (SABIO-RK)

Bacillus subtilis: serine-type D-Ala-D-Ala carboxypeptidase (EC 3.4.16.4), dacC (P39844). Source: Purification and characterization of PBP4a, a new low-molecular-weight penicillin-binding protein from Bacillus subtilis (PMID 11160090).
  Nalpha-Acetyl-L-Lys-D-Ala-D-Ala + H2O => Nalpha-Acetyl-L-Lys-D-Ala + D-Alanine
  values for wildtype PBP4a, pH 7.5, 30.0 °C: kcat/Km(Nalpha-Acetyl-L-Lys-D-Ala-D-Ala) 6700 M^-1 s^-1
Ochrobactrum anthropi: serine-type D-Ala-D-Ala carboxypeptidase (EC 3.4.16.4), dap (Q9ZBA9). Source: Specificity inversion of Ochrobactrum anthropi D-aminopeptidase to a D,D-carboxypeptidase with new penicillin binding activity by directed mutagenesis (PMID 16131658).
  H2O + Nalpha-Acetyl-L-Lys-D-Ala-D-Ala => D-Alanine + Nalpha-Acetyl-L-Lys-D-Ala
  values for mutant DAP-475G487-N275R, pH 8.0, 37.0 °C: Km(Nalpha-Acetyl-L-Lys-D-Ala-D-Ala) 0.185 M, kcat(Nalpha-Acetyl-L-Lys-D-Ala-D-Ala) 0.2 s^-1, kcat/Km(Nalpha-Acetyl-L-Lys-D-Ala-D-Ala) 1.1 M^-1 s^-1